Aprotinin Action Pathway (New) (PW124342)

Organism: Homo sapiens
Category: Drug Action

Summary
Aprotinin is a naturally occurring serine protease inhibitor derived from bovine lung. It is administered intravenously as an antifibrinolytic agent for prophylactic use to reduce perioperative blood loss and the need for blood transfusion in patients undergoing cardiopulmonary bypass in the course of coronary artery bypass graft surgery who are at an increased risk for blood loss and blood transfusion. The clotting process consists of two pathways, intrinsic and extrinsic, which converge to create stable fibrin which traps platelets and forms a hemostatic plug. The intrinsic pathway is activated by trauma inside the vasculature system, when there is exposed endothelial collagen. Endothelial collagen only becomes exposed when there is damage. The pathway starts with plasma kallikrein activating factor XII. The activated factor XIIa activates factor XI. Factor IX is then activated by factor XIa. Thrombin activates factor VIII and a Calicum-phospholipid-XIIa-VIIIa complex forms. This complex then activates factor X, the merging point of the two pathways. The extrinsic pathway is activated when external trauma causes blood to escape the vasculature system. Activation occurs through tissue factor released by endothelial cells after external damage. The tissue factor is a cellular receptor for factor VII. In the presence of calcium, the active site transitions and a TF-VIIa complex is formed. This complex aids in activation of factors IX and X. Factor V is activated by thrombin in the presence of calcium, then the activated factor Xa, in the presence of phospholipid, calcium and factor Va can convert prothrombin to thrombin. The extrinsic pathway occurs first, producing a small amount of thrombin, which then acts as a positive feedback on several components to increase the thrombin production. Thrombin converts fibrinogen to a loose, unstable fibrin and also activates factor XIII. Factors XIIIa strengthens the fibrin-fibrin and forms a stable, mesh fibrin which is essential for clot formation. The blood clot can be broken down by the enzyme plasmin. Plasmin is formed from plasminogen by tissue plasminogen activator. Aprotinin inhibits plasmin, preventing the degradation of the fibrin clot and reducing bleeding. Aprotinin also inhibits plasma kallikrein. This prevents the formation of factor XIIa, thereby inhibiting the intrinsic pathway of the coagulation cascade and reducing coagulation. When blood is subjected to extracorporeal circulation during cardiopulmonary bypass surgery, there are certain changes in normal coagulation and clotting properties. Clotting mechanisms that are activated through surface-media contact increases thrombotic and fibrinolytic activity and is responsible for excessive bleeding. This is why aprotinin targets both coagulation and fibrinolysis, to re-establish normal homeostatic balance of clot formation and clot lysis. Side effects of aprotinin include atrial fibrillation, fever, nausea, low blood pressure, lung problems, kidney disease, blood clots, heart failure, severe allergic reaction (anaphylaxis), stroke, or trouble breathing.

Proteins
Plasma kallikrein (KLKB1, P03952); Coagulation factor XII (F12, P00748); Collagen alpha-1(I) chain (COL1A1, P02452); Coagulation factor VII (F7, P08709); Tissue factor (F3, P13726); Coagulation factor XIII A chain (F13A1, P00488); Coagulation factor XIII B chain (F13B, P05160); Coagulation factor XI (F11, P03951); Coagulation factor IX (F9, P00740); Prothrombin (F2, P00734); Coagulation factor VIII (F8, P00451); Coagulation factor V (F5, P12259); Coagulation factor X (F10, P00742); Fibrinogen alpha chain (FGA, P02671); Fibrinogen beta chain (FGB, P02675); Fibrinogen gamma chain (FGG, P02679); Tissue-type plasminogen activator (PLAT, P00750); Plasminogen (PLG, P00747)

Compounds and other labels in the diagram
Calcium; Cortexolone